DARS2 (aspartyl-tRNA synthetase 2, mitochondrial)
Signalling relations curated in SPIKE. Organism: Homo sapiens.

Upstream: MYC activates (+) DARS2 by transcription regulation. MYC putative target genes [Zeller 2006, PMID 17093053]